xylogalacturonan biosynthesis

Organism: Arabidopsis thaliana
Source: AraCyc PMN 17

Identifier: PWY-5980
Pathway class: Polysaccharide Biosynthesis; Primary Cell Wall
Linked pathways: a homogalacturonan -> homogalacturonan biosynthesis
References: PMID 18460606, 17827695, 17513886, 17336350

Summary:
Supporting evidence for this pathway in Arabidopsis thaliana col: This pathway is on the list of Accept-If-Predicted Pathways (AIPP) generated for the COMET project, which includes pathways that are present widely throughout the plant kingdom. The AIPP list contains pathways that are automatically accepted if they are predicted for any plant species database. However, AIPP pathways are not automatically imported into databases if they are not predicted by the Pathologic program. Summary from MetaCyc: About Pectin Pectin is one of the major components of the primary cell wall of plants. It is composed of four structurally distinct polysaccharides, namely homogalacturonan (HG), rhamnogalcturonan I (RG-I), rhamnogalacturonan II (RG-II) and xylogalacturonan (XGA). Although all four components appear to be present in all cells, their relative abundance and structural details differ among cell types and species [PMID 17827695]. Pectin is synthesized in Golgi vesicles. The structural complexity of pectin suggests that a large number of enzymes is involved in the process, including glycosyltransferases, methyltransferases, acetyltransferases and feruloyltransferases. Evidence indicates a role for pectin in plant growth, development, morphogenesis, defense, cell adhesion, wall structure, signaling, cell expansion, wall porosity, binding of ions, growth factors and enzymes, pollen tube growth, seed hydration, leaf abscission, and fruit development [PMID 15377216, 11554482]. Pectin is also used in the food and cosmetic industries, and has been shown to have several positive effects on human health [PMID 17513886]. About Xylogalacturonan Xylogalacturonan is a substituted homogalacturonan in which the α-1,4-linked D-galacturonate backbone is substituted at position O-3 with a β linked α-D-xylopyranose. Occasionally the xylose is further substituted at position O-4 with an additional β linked xylose. The homogalacturonan backbone is partially methylesterified at the C-6 carboxyl, and may be O-acetylated at positions O-2 or O-3. Xylogalacturonan has been reported to be abundant in the reproductive tissues of many plants. Recently it was reported to be present in vegetative tissues of Arabidopsis [PMID 17336350].

Reaction steps:
1. a homogalacturonan + UDP-α-D-xylose => a xylogalacturonan + UDP + H+ (EC 2.4.2.41; RXN-9589)
   enzyme: xylogalacturonan beta-1,3-xylosyltransferase, encoded by AT5G16890, AT3G45400, AT2G28110, AT2G35100, AT5G03795, AT4G38040, AT3G03650, AT5G25310, AT4G16745, AT3G42180, AT5G61840, AT5G25820, AT5G20260, AT1G34270, AT5G11610, AT5G44930, AT1G21480, AT1G74680, AT3G07620, AT1G67410, AT5G22940, AT5G19670, AT4G32790, AT5G11130, AT5G37000, AT1G27440
   enzyme: xylogalacturonan xylosyltransferase, encoded by XGD1 (AT5G33290); evidence: PMID 18460606

Genes (27): AT5G16890, AT3G45400, FRA8, ARAD1, AT5G03795, AT4G38040, EDA5, AT5G25310, AT4G16745, AT3G42180, GUT1, AT5G25820, AT5G20260, AT1G34270, AT5G11610, ARAD2, AT1G21480, AT1G74680, AT3G07620, AT1G67410, F8H, AT5G19670, AT4G32790, XGD1, AT5G11130, AT5G37000, GUT2
